MNXR179295: ADENOSINE-NUCLEOSIDASE-RXN

Reaction: adenosine + H2O = adenine + beta-D-ribopyranose
Mass and charge balanced.
Compounds:
- adenosine (MNXM1105760; chebi:16335), C10H13N5O4, charge 0, SMILES NC1=NC=NC2=C1N=CN2[C@@H]1O[C@H](CO)[C@@H](O)[C@H]1O
- H2O (WATER; mnx:WATER), H2O, charge 0, SMILES [H]O[H]
- adenine (MNXM168; chebi:16708), C5H5N5, charge 0, SMILES NC1=C2N=CNC2=NC=N1
- beta-D-ribopyranose (MNXM732914; chebi:27476), C5H10O5, charge 0, SMILES O[C@@H]1[C@H](O)[C@H](O)CO[C@H]1O

The same reaction in each source database:
- ModelSEED rxn30599 (ADENOSINE-NUCLEOSIDASE-RXN; reac_153): H2O + Adenosine = Adenine + Ribose
